Organism: Homo sapiens

Complexes listed under this subunit:
1. Q6N093, [this subunit] [PDB; PDB:2hfg]

Subunit: TNFRSF13C